ModelSEED biochemistry: EC 6.1.-

1 reactions.

PPi + linoleyl-AMP => ATP + H+ + Linoleate
  unnamed reaction, rxn43805; EC 6.1.-.-; MetaCyc RXN-16498